Mucopolysaccharidosis VII. Sly Syndrome (SMP0000556, PW000532)

Organism: Homo sapiens
Category: Metabolite Pathway / Disease

Steps
1. Transport: D-Maltose [Extracellular Space] => D-Maltose [Cytosol]
2. D-Maltose => 2 α-D-Glucose; enzyme: Glycogen debranching enzyme (AGL); in Cytosol
3. Transport: α-D-Glucose [Extracellular Space] => α-D-Glucose [Cytosol]
4. 4 α-D-Glucose => Glycogen; enzyme: Maltase-glucoamylase, intestinal (MGAM); in Extracellular Space
5. Transport: Glycogen [Extracellular Space] => Glycogen [Cytosol]
6. Phosphate + Glycogen => Amylose + Glucose 1-phosphate; enzyme: Glycogen phosphorylase, liver form (PYGL); EC 2.4.1.1; in Cytosol
7. Glucose 1-phosphate + Glyceric acid 1,3-biphosphate => α-D-Glucose 1,6-bisphosphate + 3-Phosphoglyceric acid; enzyme: Glucose 1,6-bisphosphate synthase (PGM2L1); EC 2.7.1.106; in Cytosol
8. Amylose => Glycogen; enzyme: 1,4-alpha-glucan-branching enzyme (GBE1); EC 2.4.1.18; in Cytosol
9. Glycogen => Dextrin; enzyme: Alpha-amylase 1 (AMY1A); EC 3.2.1.1; in Extracellular Space
10. Dextrin => 3 α-D-Glucose; enzyme: Maltase-glucoamylase, intestinal (MGAM); in Extracellular Space
11. Adenosine triphosphate + α-D-Glucose => Glucose 6-phosphate + Adenosine diphosphate; enzyme: Glucokinase (GCK); EC 2.7.1.2; in Cytosol
12. 4 Amylose => Glycogen + 2 α-D-Glucose; enzyme: Glycogen debranching enzyme (AGL); in Cytosol
13. Glucose 1-phosphate + Uridine triphosphate => Pyrophosphate + Uridine diphosphate glucose; enzyme: UTP--glucose-1-phosphate uridylyltransferase (UGP2); EC 2.7.7.9; in Cytosol
14. Uridine diphosphate glucose => Glucose 1-phosphate; enzyme: Phosphoglucomutase-1 (PGM1); EC 5.4.2.2; in Cell Membrane
15. Glucose 1-phosphate <=> Glucose 6-phosphate; enzyme: Phosphoglucomutase-1 (PGM1); EC 5.4.2.2; in Cytosol
16. Uridine diphosphate glucose => Amylose + Uridine 5'-diphosphate; enzyme: Glycogen [starch] synthase, liver (GYS2); EC 2.4.1.11; in Cytosol
17. 2 NAD + Uridine diphosphate glucose + Water => 2 NADH + Uridine diphosphate glucuronic acid; enzyme: UDP-glucose 6-dehydrogenase (UGDH); EC 1.1.1.22; in Cytosol
18. Uridine diphosphate glucuronic acid => Isovalerylglucuronide + Uridine 5'-diphosphate; enzyme: UDP-glucuronosyltransferase 2B11 (UGT2B11); EC 2.4.1.17; in Endoplasmic Reticulum
19. Water + Isovalerylglucuronide => D-Glucuronic acid + Alcohol; enzyme: Beta-glucuronidase (GUSB); EC 3.2.1.31; in Lysosome
20. D-Maltose => 2 α-D-Glucose; enzyme: Maltase-glucoamylase, intestinal (MGAM); in Cytosol
21. Sucrose + Water => D-Fructose + α-D-Glucose; enzyme: Sucrase-isomaltase, intestinal (SI); in Cytosol
22. Transport: D-Fructose [Extracellular Space] => D-Fructose [Cytosol]
23. D-Fructose + Adenosine triphosphate => Adenosine diphosphate + β-D-Fructose 6-phosphate; enzyme: Hexokinase-2 (HK2); EC 2.7.1.1; in Cytosol
24. β-D-Fructose 6-phosphate <=> Glucose 6-phosphate; enzyme: Glucose-6-phosphate isomerase (GPI); EC 5.3.1.9; in Cytosol

Linked pathways
Glycolysis (SMP0000040) via Glucose 6-phosphate; Gluconeogenesis (SMP0000128) via Glucose 6-phosphate

Proteins
Glucose 1,6-bisphosphate synthase (PGM2L1, Q6PCE3); Sucrase-isomaltase, intestinal (SI, P14410); UDP-glucuronosyltransferase 2B11 (UGT2B11, O75310); Glycogen debranching enzyme (AGL, P35573); Glycogen phosphorylase, liver form (PYGL, P06737); Beta-glucuronidase (GUSB, P08236); Hexokinase-2 (HK2, P52789); Glucokinase (GCK, P35557); Glucose-6-phosphate isomerase (GPI, P06744); Alpha-amylase 1 (AMY1A, P04745); UDP-glucose 6-dehydrogenase (UGDH, O60701); 1,4-alpha-glucan-branching enzyme (GBE1, Q04446); UTP--glucose-1-phosphate uridylyltransferase (UGP2, Q16851); Maltase-glucoamylase, intestinal (MGAM, O43451); Glycogen [starch] synthase, liver (GYS2, P54840); Phosphoglucomutase-1 (PGM1, P36871)

Metabolites
3-Phosphoglyceric acid; Adenosine diphosphate; Adenosine triphosphate; Alcohol; Amylose; D-Fructose; D-Glucuronic acid; D-Maltose; Dextrin; Glucose 1-phosphate; Glucose 6-phosphate; Glyceric acid 1,3-biphosphate; Glycogen; Isovalerylglucuronide; NAD; NADH; Phosphate; Pyrophosphate; Sucrose; Uridine 5'-diphosphate; Uridine diphosphate glucose; Uridine diphosphate glucuronic acid; Uridine triphosphate; Water; α-D-Glucose; α-D-Glucose 1,6-bisphosphate; β-D-Fructose 6-phosphate

Summary
Mucopolysaccharidosis type VII (MPS VII), also called Sly syndrome, is a rare inborn error of metabolism (IEM) and autosomal recessive disorder caused by mutations in the GUSB gene. This gene encodes for the beta-glucuronidase enzyme, which normally breaks down glycosaminoglycans (GAGs). However, without beta-glucuronidase, accumulation of GAGs in cells specifically the lysosome increases. The increase in cell size causes tissues and organs to become enlarged as well. This disorder is characterized by macrocephaly, a buildup of fluid in the brain, characteristic facial features, and a large tongue. Other symptoms may include hepatosplenomegaly, heart valve abnormalities, and umbilical or inguinal hernias. MPS VII also causes various skeletal abnormalities, including joint issues and decreased growth. Treatments such as enzyme replacement therapy are still fairly new, however traditionally treatments for Mucopolysaccharidosis VII included symptom relief such as surgery. It is estimated that MPS VII affects 1 in 250,000 individuals.

References
PMID 9645105, PMID 22248338, PMID 23185017, PMID 8250948, PMID 8786021, PMID 2387591, PMID 10727272, PMID 14702039, PMID 1354840, PMID 1871135, PMID 1511800, PMID 16329100, PMID 1353958